yecF
Escherichia coli K-12 MG1655, RegulonDB 14.5

Location: 1995818-1996042, forward strand
Promoter sequences: the transcription start is the capital letter

Genes in order:
1. yecF (b1915): DUF2594 domain-containing protein YecF

Transcription units:
- yecF, from promoter yecFp (sigma28), start -101 from yecF, sequence gataaaaatatttattggtcattatattaacgtattttatagcactgccgatatcacgctCaaaaaacaaccactgctatt; ends at a mapped terminator. Weak evidence.
